MIBiG BGC0002683: schizokinen

Organism: Nostoc sp. PCC 7120 = FACHB-418 (NCBI taxon 103690)
Biosynthetic class: NRPS, Type IV
Locus: BA000019.2, positions 452145-466155
Annotation: completeness unknown, quality questionable.

Compounds
- schizokinen: C16H28N4O9, 420.4190 Da; moieties Citric acid; SMILES CC(=O)N(O)CCCNC(=O)CC(O)(CC(=O)NCCCN(O)C(C)=O)C(=O)O; bioactivity: siderophore; structure evidence: NMR [doi:10.1111/j.1529-8817.1976.tb02824.x]; database ids pubchem:3082425, cyanometdb:CyanoMetDB_1678, npatlas:NPA027582

Genes, in cluster order
- all0387 (BAB72345.1; 518 aa, - strand): permease protein of iron(III) ABC transporter. predicted role: transport
- all0388 (BAB72346.1; 300 aa, - strand): periplasmic iron-compound-binding protein of iron(III) ABC transporter. predicted role: transport
- all0389 (BAB72347.1; 273 aa, - strand): ATP-binding protein of iron(III) ABC transporter. predicted role: transport
- rhbF (BAB72348.1; 579 aa, - strand): IucA/IucC-like siderophore synthetase. predicted role: biosynthetic; domains IucA_IucC
- rhbE (BAB72349.1; 398 aa, - strand): MFS transporter
- rhbE (BAB72350.1; 427 aa, - strand): NADPH-dependent N-monooxygenase. predicted role: biosynthetic, additional
- rhbD (BAB72351.1; 193 aa, - strand): acetyltransferase. predicted role: biosynthetic, additional
- rhbC (BAB72352.1; 606 aa, - strand): IucA/IucC-like siderophore synthetase. predicted role: biosynthetic; domains IucA_IucC
- rhbB (BAB72353.1; 538 aa, - strand): L-2,4-diaminobutyrate decarboxylase. predicted role: biosynthetic, additional; domain order Beta_elim_lyase
- rhbA (BAB72354.1; 493 aa, - strand): diaminobutyrate--pyruvate transaminase. predicted role: biosynthetic, additional; domain order Aminotran_3

References: PMID 35285240, doi:10.1128/aem.02373-21, doi:10.1111/j.1529-8817.1976.tb02824.x